EC 2.6.1.46, diaminobutyrate---pyruvate transaminase (SABIO-RK enzyme)
Other names: L-2,4-diaminobutanoate:pyruvate aminotransferase; diaminobutyrate-pyruvate aminotransferase; L-diaminobutyric acid transaminase
Class: Transferases > Transferring nitrogenous groups > Transaminases (aminotransferases)

Reactions measured:
- Pyruvate + L-2,4-Diaminobutanoate <-> L-Alanine + L-Aspartate 4-semialdehyde